# PPARG (peroxisome proliferator activated receptor gamma) (part 2 of 3)

Organism: Homo sapiens
Source: CollecTRI2
Regulator class: DNA-binding transcription factor
Content: signed links from curated resources and from text mining of abstracts (ExTRI2); counts in brackets are statements of an increase or a decrease

Activated targets, continued:
- KL (klotho): ExTRI2, GEREDB (21 up, 0 down); PMID 18547997, 16709611, 18756295, 35900650, 33476631, 24136780, 32502636, 32554208 and 10 more
- HSD3B1 (hydroxy-delta-5-steroid dehydrogenase, 3 beta- and steroid delta-isomerase 1): ExTRI2 (2 up, 0 down); PMID 25465476
- MAOA: ExTRI2; PMID 30021838
- GDF3: ExTRI2 (3 up, 0 down); PMID 27836432, 33830083, 32941798
- MOGAT1: ExTRI2, NTNU Curated (4 up, 0 down); PMID 22869740, 27404390, 25838202, 24214843
- CPE: ExTRI2; PMID 35711734
- PRKAA2: ExTRI2 (3 up, 1 down); PMID 35679828, 33167089, 23153990, 25388834
- ITGAD: ExTRI2; PMID 33765133
- IGFBP1: ExTRI2, GEREDB (6 up, 0 down); PMID 16131582, 28257428, 28214826, 27615428, 12659874
- CYP7A1: ExTRI2, NTNU Curated (8 up, 0 down); PMID 17660447, 22593575, 30105244, 30554802, 33686046
- CTSB: ExTRI2 (2 up, 0 down); PMID 30679571, 23372817
- HMGCR: ExTRI2 (4 up, 1 down); PMID 30554802, 12044893, 36193302, 23840542, 32315651
- ACACA: ExTRI2 (9 up, 0 down); PMID 25022676, 37759171, 30902099, 20801631, 27546313, 23348588, 27357679, 32368256 and 6 more
- SLC12A1: ExTRI2 (2 up, 0 down); PMID 34320496
- MIR375: ExTRI2; PMID 23598436
- HILPDA: ExTRI2; PMID 28323980
- ACLY: ExTRI2 (5 up, 1 down); PMID 32589900, 28901466, 27357679, 35449157
- PON2: ExTRI2, GEREDB (4 up, 1 down); PMID 17292903, 33968295, 27091928
- CDC42: ExTRI2 (2 up, 0 down); PMID 22543585, 19016747
- PON1: ExTRI2 (4 up, 1 down); PMID 28177669, 22155455, 22131196, 20307882
- MIR33A: ExTRI2; PMID 29180961
- BIRC5: ExTRI2; PMID 29039513
- CES1: ExTRI2; PMID 14642773
- APOE: ExTRI2, TFactS, GOA, GEREDB, NTNU Curated (18 up, 2 down); PMID 18382765, 20419060, 15339912, 28065845, 22323736, 11909955, 27239272, 19218241 and 12 more
- HCAR1: ExTRI2, GEREDB, NTNU Curated (4 up, 0 down); PMID 19633298, 29209111
- MUC1: ExTRI2, GEREDB, NTNU Curated (14 up, 1 down); PMID 15572671, 20484415, 24282280, 29463649, 22268120, 22766852
- IDE: ExTRI2, GEREDB, NTNU Curated (14 up, 4 down); PMID 19383491, 31379559, 29222348, 37576821, 36726048, 38125359, 22998375, 23520555 and 2 more
- UPK2: ExTRI2, GEREDB (4 up, 0 down); PMID 18688264, 18571911, 15054105
- KRT1: ExTRI2 (2 up, 0 down); PMID 10965849, 32594829
- ALPP: ExTRI2 (3 up, 1 down); PMID 17669705, 27168816, 25170294, 23937351
- PRKACA: ExTRI2; PMID 22310664
- PHB1: ExTRI2; PMID 22124450
- GDF15: ExTRI2, TRRUST, GEREDB (11 up, 0 down); PMID 14662774, 20385121, 20512989, 38056430, 34846534, 17275371, 15377673, 17624585
- LPL: ExTRI2, TFactS, NTNU Curated, DoRothEA_A (52 up, 3 down); PMID 8895578, 17658475, 18948972, 10098492, 25948680, 22874998, 9202256, 10774955 and 73 more
- NR0B2: ExTRI2 (3 up, 1 down); PMID 17601490, 22424975, 31707284, 11448950
- SIRT6: ExTRI2 (2 up, 0 down); PMID 28935467, 21373642
- DDAH2: ExTRI2, GEREDB (2 up, 0 down); PMID 16097370
- SLC9C1: ExTRI2; PMID 35124009
- CAT (catalase): ExTRI2, TRRUST, NTNU Curated (35 up, 3 down); PMID 20075562, 16951334, 12456800, 21295034, 18073138, 33809289, 30261354, 22609424 and 29 more
- PTPN12: ExTRI2; PMID 16795079
- BDH1: ExTRI2; PMID 30048968
- CNR1: ExTRI2 (2 up, 0 down); PMID 35190698, 21412772
- DDIT3: ExTRI2, GEREDB (3 up, 1 down); PMID 15315910, 36213491, 11948400, 25038520
- ELOVL3: ExTRI2, GEREDB, NTNU Curated (7 up, 0 down); PMID 17726147, 22436697, 30967578
- DCTN6: ExTRI2 (3 up, 1 down); PMID 26130252, 30912275, 20389175, 16374840, 11872366, 17764562, 17093136
- CDKN1A: ExTRI2, TRRUST, TFactS, GEREDB, NTNU Curated, DoRothEA_A (54 up, 6 down); PMID 15041706, 19103521, 16091736, 16985067, 18509005, 19551868, 15345676, 19208833 and 31 more
- ITGA5: ExTRI2; PMID 15930335
- HGF: ExTRI2, NTNU Curated (31 up, 2 down); PMID 24569592, 11292834, 16291834, 22472882, 26750154, 22252391, 25586556, 36116532 and 6 more
- IRS4: ExTRI2; PMID 24144747
- C1QTNF1 (C1q and TNF related 1): ExTRI2; PMID 27175610, 18783346
- CYP2D6: ExTRI2; PMID 29555426
- RBP5: GEREDB; PMID 18840764
- NFE2L2: ExTRI2 (13 up, 0 down); PMID 34422028, 25430543, 28259922, 21333731, 35136484, 29980143, 37776619, 25691623 and 10 more
- FLT4: ExTRI2 (2 up, 0 down); PMID 30816473
- BNIP3: ExTRI2 (3 up, 0 down); PMID 19563910, 27325287
- NPY (neuropeptide Y): ExTRI2 (3 up, 0 down); PMID 25788674
- NAMPT: ExTRI2, GEREDB, NTNU Curated (14 up, 0 down); PMID 20608974, 17268065, 27006946, 21145308, 18942491, 30483779, 29441829, 21147366 and 1 more
- HBEGF: ExTRI2 (3 up, 0 down); PMID 30311190, 36359910
- FABP1: ExTRI2, GEREDB (4 up, 1 down); PMID 17826730, 15687259, 18665581, 36193302, 27687006, 21102658, 36638159
- CGA: ExTRI2; PMID 19846218, 22573555, 19075649, 21108604
- SFTPA1: ExTRI2; PMID 21153920, 21697282
- VEGFA: ExTRI2, GEREDB, NTNU Curated (51 up, 19 down); PMID 16904074, 16400517, 11996104, 17320065, 16753211, 28649987, 32138468, 11304473 and 41 more
- DUSP1: ExTRI2, GEREDB (3 up, 0 down); PMID 20226009
- LIPA: ExTRI2, TFactS; PMID 21499898, 28677503
- G6PC1: ExTRI2, GEREDB; PMID 12416993, 22424300, 21931813
- IL13RA2: ExTRI2; PMID 21295961
- SAT1: ExTRI2, HTRI, TRRUST, TFactS, GEREDB, NTNU Curated, DoRothEA_A (9 up, 3 down); PMID 14506281, 14750214, 37759783, 12653645, 16849586
- IRS2: ExTRI2 (3 up, 0 down); PMID 12186946, 26116826, 11149909
- BMAL1: ExTRI2, SIGNOR (2 up, 0 down); PMID 19041764, 35198059, 24693278, 37704580, 25414671
- NFAT5: ExTRI2; PMID 26436647
- TP73: ExTRI2 (2 up, 0 down); PMID 21329655, 17822668
- NKX6-1: ExTRI2 (2 up, 0 down); PMID 17192469
- IL9: ExTRI2; PMID 37120582
- VLDLR: ExTRI2, TRRUST, NTNU Curated, DoRothEA_A (11 up, 0 down); PMID 19861583, 19706614, 23811271, 21924248, 34072832
- KDM3B: ExTRI2; PMID 34995009
- ABCG2: ExTRI2, TRRUST, SIGNOR, GEREDB, NTNU Curated, DoRothEA_A (16 up, 0 down); PMID 16785230, 18288266, 18086804, 22573555, 27879033, 27022940, 32850823, 33259947 and 4 more
- ESRRA: ExTRI2, GEREDB, NTNU Curated (2 up, 0 down); PMID 20519122, 15821111
- SLC22A5: ExTRI2, GEREDB, NTNU Curated (7 up, 3 down); PMID 20558736, 25075794, 32579962, 27445823
- PFKFB3: ExTRI2; PMID 20498376, 22841546
- TSC2: ExTRI2; PMID 17597835
- ADGRE1: ExTRI2 (2 up, 1 down); PMID 20955583, 27062444, 29867927
- CERS3: ExTRI2 (4 up, 0 down); PMID 28829355, 36831084
- MGAT1 (alpha-1,3-mannosyl-glycoprotein 2-beta-N-acetylglucosaminyltransferase): ExTRI2, NTNU Curated (3 up, 0 down); PMID 22869740, 25838202, 37059417, 27125895
- PECAM1: ExTRI2; PMID 21779480
- HMGCS2: ExTRI2 (7 up, 1 down); PMID 31546785, 30460485, 12044893, 33394387, 30048968
- SYK: ExTRI2, NTNU Curated (2 up, 0 down); PMID 22472882
- GSTA2: ExTRI2, GEREDB, DoRothEA_A (5 up, 0 down); PMID 15150131
- FLG2: ExTRI2; PMID 34354585
- RUVBL2: ExTRI2 (5 up, 0 down); PMID 32877748
- ABCB6: ExTRI2; PMID 26673993
- DSG2: ExTRI2; PMID 29723294
- PLIN1: ExTRI2, NTNU Curated (10 up, 1 down); PMID 14704148, 15111493, 14726448, 19324970, 14729975, 18187772, 16567422, 18509062 and 10 more
- CUL3: ExTRI2; PMID 25916724
- RBP7: ExTRI2; PMID 28352663, 18840764, 28916634, 31789920, 35493071
- FLG: ExTRI2, GEREDB (3 up, 0 down); PMID 15245430, 19236478
- GADD45A: ExTRI2, TFactS, GEREDB, NTNU Curated (6 up, 0 down); PMID 12881480, 15064713, 15711579
- SLC2A4: ExTRI2, TRRUST, GEREDB, NTNU Curated, DoRothEA_A (45 up, 22 down); PMID 16670091, 20406953, 12777391, 12777397, 16096283, 35292359, 35940221, 23545455 and 63 more
- PIK3CA: ExTRI2; PMID 16815847
- RHBDF2: ExTRI2 (2 up, 0 down); PMID 30420298
- ACADL (acyl-CoA dehydrogenase long chain): ExTRI2; PMID 28647730, 32595495
- UCP2: ExTRI2, GEREDB, NTNU Curated (36 up, 1 down); PMID 11150307, 18398502, 9832429, 20360005, 27144886, 15474499, 16951334, 20404217 and 25 more
- SCNN1A: ExTRI2, NTNU Curated (2 up, 0 down); PMID 22169011, 12923071, 18172605
- MDK: ExTRI2; PMID 12083801
- JAG1: ExTRI2, TRRUST; PMID 20436223, 33322916, 28152578
- PLIN5: ExTRI2, GEREDB (7 up, 0 down); PMID 20643096, 31612395, 17130488, 26770990, 31325205, 30629164, 31384284
- DEFB4A: ExTRI2; PMID 18373608
- CASP8: ExTRI2; PMID 38163866
- PTPN1: ExTRI2; PMID 32034274
- CYP4V2: ExTRI2; PMID 28729181
- MIR92B: ExTRI2 (2 up, 0 down); PMID 27648136
- HAS2: ExTRI2 (2 up, 0 down); PMID 23479332, 21454487
- TP53: ExTRI2, HTRI, TRRUST, NTNU Curated, DoRothEA_A (10 up, 1 down); PMID 16887883, 14960510, 27077805, 25225287, 17651710, 36592660, 17487454, 17316361 and 5 more
- SLC5A5: ExTRI2, TRRUST (6 up, 0 down); PMID 17614769, 16179407, 33009242, 30938528, 12846418
- CHIA: ExTRI2 (3 up, 0 down); PMID 31440258, 30181212, 24708771, 37768050
- UPK1A: ExTRI2, GEREDB (4 up, 0 down); PMID 18688264, 18571911, 15054105
- PNPLA2 (patatin like domain 2, triacylglycerol lipase): ExTRI2, GEREDB, NTNU Curated (18 up, 2 down); PMID 17848638, 18189154, 24953653, 28726642, 28831172, 18643838, 16705060, 16906479 and 11 more
- IGFBP3: ExTRI2 (4 up, 0 down); PMID 25590353
- GPAT3: ExTRI2 (5 up, 0 down); PMID 30813330, 20719759, 17170135, 25559747
- LTC4S (leukotriene C4 synthase): ExTRI2 (2 up, 0 down); PMID 34968576
- WNT2: ExTRI2; PMID 28981597
- ALOXE3 (arachidonate epidermal lipoxygenase 3): ExTRI2, GEREDB; PMID 20530198, 30135298
- STAR: ExTRI2, GEREDB, NTNU Curated (11 up, 1 down); PMID 19272380, 19698295, 31233701, 31075703, 28529269
- CYLD: ExTRI2 (3 up, 0 down); PMID 27865894
- KRT19: ExTRI2; PMID 19551868
- IVL: ExTRI2, GEREDB, NTNU Curated (12 up, 0 down); PMID 18077140, 17330131, 34931381, 11348458, 15245430
- FBP1: ExTRI2; PMID 29377004
- SP1: ExTRI2, GEREDB (2 up, 0 down); PMID 11777901, 16269451, 15908479, 15111490, 24169559
- FZD3 (frizzled class receptor 3): ExTRI2; PMID 31209205
- G0S2: ExTRI2 (4 up, 2 down); PMID 31668393, 24583640, 23250487, 16086669, 24993166, 25436723, 29209111, 23131898 and 1 more
- CAMP: ExTRI2 (2 up, 0 down); PMID 17055059
- IGF2 (insulin like growth factor 2): ExTRI2; PMID 29858072
- PARVB (parvin beta): ExTRI2; PMID 26549231
- LAT2: ExTRI2; PMID 26227476
- NEDD4: ExTRI2 (3 up, 0 down); PMID 31423749
- LNPEP: ExTRI2; PMID 10842659, 21501066
- GCM1: ExTRI2 (2 up, 0 down); PMID 24711815, 27879033
- RGS5: ExTRI2, NTNU Curated; PMID 22962432
- GCLC: ExTRI2 (2 up, 0 down); PMID 32166665, 20732852
- ABCG1: ExTRI2, GEREDB (43 up, 7 down); PMID 17848583, 20170635, 20419060, 15578089, 20675829, 25779847, 27216461, 27807703 and 37 more
- CALR: ExTRI2, NTNU Curated (2 up, 0 down); PMID 18606846
- SLC2A2: ExTRI2, TFactS, NTNU Curated (10 up, 1 down); PMID 15886523, 16395520, 14749267, 17192469, 21195127, 23372643, 28432465, 37979703 and 3 more
- EZR: ExTRI2; PMID 27499265
- MUC2: ExTRI2; PMID 18790758
- RASA1: ExTRI2; PMID 26436647
- GK: ExTRI2, TRRUST, NTNU Curated, DoRothEA_A (7 up, 0 down); PMID 14749268, 11872666, 15681609, 17579631, 36856189, 29346772, 12767049, 29266408
- TIPARP: ExTRI2; PMID 9624844
- SOD1: ExTRI2, GEREDB, NTNU Curated (5 up, 1 down); PMID 15590897, 19535992, 17337254, 16951334, 27073428, 29980143, 32565767, 19439596 and 3 more
- AGRP: ExTRI2 (3 up, 0 down); PMID 25788674
- AKR1C3: ExTRI2; PMID 24287039
- KRT13: ExTRI2 (2 up, 0 down); PMID 18571911, 15111325
- APOA1: ExTRI2, GEREDB (10 up, 3 down); PMID 17026988, 16530456, 28424539, 26813964, 25734982, 38003549, 11907138, 23438152 and 4 more
- RDH10: ExTRI2; PMID 16982809, 23833249
- UGCG: ExTRI2 (3 up, 0 down); PMID 36831084
- AZGP1: ExTRI2 (3 up, 0 down); PMID 32340079, 15620688, 27611858
- MGLL: ExTRI2; PMID 16906479, 20735405
- GPIHBP1: ExTRI2, GEREDB (5 up, 0 down); PMID 18787041, 19369870, 18854402
- PLIN2: ExTRI2, TRRUST, GEREDB, NTNU Curated, DoRothEA_A (29 up, 2 down); PMID 11420178, 16403437, 17322100, 19571381, 15764152, 20030713, 14671211, 19383873 and 25 more
- ACAT1: ExTRI2, TRRUST (3 up, 1 down); PMID 19049899, 20945045, 25522268, 20870032
- PLIN4: ExTRI2; PMID 21480322
- SERPINE2: NTNU Curated; PMID 10073956
- UPP1 (uridine phosphorylase 1): ExTRI2 (2 up, 0 down); PMID 15054105
- PDK4: ExTRI2, GEREDB (6 up, 2 down); PMID 11181544, 22874998, 21818153, 20739620, 23650578, 18632990, 30160015, 30048968 and 2 more
- KMT5A (lysine methyltransferase 5A): ExTRI2, GEREDB (2 up, 0 down); PMID 19414603, 28514051, 33398850
- SOD2: ExTRI2, GEREDB (6 up, 3 down); PMID 19020036, 17678635, 23964924, 35186942, 27718123, 20651824, 30137220, 19226370
- APOM: ExTRI2, GEREDB (2 up, 2 down); PMID 16542871, 29712716, 22954914
- CD36: ExTRI2, TRRUST, TFactS, NTNU Curated, Pavlidis2021, DoRothEA_A (18 up, 0 down); PMID 11795270, 15104237, 17322100, 16959872, 18072748, 18242221, 18948972, 20950277 and 24 more
- HK2: ExTRI2, NTNU Curated (5 up, 0 down); PMID 22334075, 28935467, 31258698, 35255118
- BMP7: ExTRI2; PMID 22713176
- CDKN1B (cyclin dependent kinase inhibitor 1B): ExTRI2, GEREDB, NTNU Curated (7 up, 1 down); PMID 15763423, 11034103, 35940221, 27451128, 17457378, 11872366, 12694805, 15951157 and 1 more
- HAS3: ExTRI2; PMID 27092721
- REN: ExTRI2, TRRUST, GEREDB, NTNU Curated (18 up, 7 down); PMID 18483152, 17785633, 20065157, 20613959, 24288524, 23393388, 18794727, 28534088 and 6 more
- UGT1A9: ExTRI2, TRRUST, GEREDB, NTNU Curated (2 up, 0 down); PMID 12582161, 20175802
- DGAT1: ExTRI2, GEREDB (5 up, 0 down); PMID 17671740, 20124729, 27062444, 36535362, 16847310, 25022676, 26961929, 22238402
- HOXB4: ExTRI2; PMID 35211403
- SLC5A2: ExTRI2 (2 up, 0 down); PMID 28391584
- SLC1A2: ExTRI2, NTNU Curated (6 up, 1 down); PMID 17213861, 32206061, 31314916, 25439749, 21826699, 35401225, 26046374, 21501066 and 1 more
- MARVELD2: ExTRI2; PMID 20227502
- AKAP1: ExTRI2; PMID 22310664
- IHH: ExTRI2; PMID 20414969
- CLDN3: ExTRI2 (2 up, 0 down); PMID 18571911, 16688762
- CAV1: ExTRI2, TRRUST, GEREDB, NTNU Curated (23 up, 5 down); PMID 17764562, 20368353, 18507034, 12813462, 15314095, 27324467, 17513608, 35857154 and 11 more
- MIR145: ExTRI2, NTNU Curated (3 up, 0 down); PMID 24631504, 32395124, 25704091
- HHEX: ExTRI2; PMID 22998375
- CCR9: ExTRI2; PMID 24295831

Repressed targets (485):
- EBI3: ExTRI2; PMID 19556516
- FOS: ExTRI2, GEREDB, NTNU Curated (7 up, 6 down); PMID 18059282, 10678274, 23657115, 31149396, 21076077, 19891980, 27428427, 26303404 and 1 more
- TGFB1: ExTRI2, GOA, GEREDB, NTNU Curated (11 up, 44 down); PMID 31023188, 17625041, 14693716, 16321227, 16611854, 18991162, 18615188, 12711314 and 43 more
- MAP1LC3B: ExTRI2; PMID 24288667
- VEGFC: ExTRI2 (0 up, 2 down); PMID 11306173
- HSPA12A: ExTRI2; PMID 30742088
- ACTG2: ExTRI2, GEREDB (0 up, 4 down); PMID 20037602, 15077315, 12055599, 14702344, 28277542, 11606585
- ADAMTS5 (ADAM metallopeptidase with thrombospondin type 1 motif 5): ExTRI2 (1 up, 1 down); PMID 34094856, 37648149
- ADIPOR1: ExTRI2 (1 up, 1 down); PMID 28837879, 18815186, 22120832
- MAPK8 (mitogen-activated protein kinase 8): ExTRI2; PMID 35550883
- STAT3: ExTRI2, GEREDB (5 up, 12 down); PMID 12215492, 22076002, 14975242, 24295567, 33089034, 29018784, 32145512, 34111028 and 6 more
- VAV1 (vav guanine nucleotide exchange factor 1): ExTRI2; PMID 15308580
- CSN2: ExTRI2, GEREDB (0 up, 2 down); PMID 12869640
- SLC9A1: ExTRI2, TRRUST, GEREDB, NTNU Curated (2 up, 9 down); PMID 19887620, 22120719, 34979106, 26397063
- MEF2C (myocyte enhancer factor 2C): ExTRI2; PMID 29377175
- GZMB: ExTRI2 (0 up, 2 down); PMID 25559266
- PRL: ExTRI2 (3 up, 1 down); PMID 30105244, 12727930
- CCL17: ExTRI2; PMID 29669721
- CYP1A1: ExTRI2, NTNU Curated (1 up, 1 down); PMID 18308446, 15521013
- STAT5A: ExTRI2, GEREDB (2 up, 8 down); PMID 16457814, 18466737, 28115365, 18431514, 10448095, 26331539, 18431512, 23223023 and 1 more
- LEP: ExTRI2, GEREDB, NTNU Curated (15 up, 28 down); PMID 19689798, 20473515, 19954946, 23254958, 9030601, 15764598, 22573555, 21704006 and 51 more
- NFATC1: ExTRI2, GEREDB (2 up, 7 down); PMID 14573767, 19953004, 30338210, 16840174, 26138885
- HOXA5: ExTRI2; PMID 33197517
- HLA-E: NTNU Curated (1 up, 2 down); PMID 17611194, 19358337, 11861426
- P2RX7: ExTRI2 (1 up, 1 down); PMID 36444395, 19348833
- NOX4: ExTRI2, GOA, GEREDB, NTNU Curated (6 up, 15 down); PMID 31023188, 20622120, 23160901, 25557278, 23372933, 21762184, 35962797, 29800789 and 4 more
- TG: ExTRI2, TRRUST, NTNU Curated (2 up, 3 down); PMID 17614769, 16179407, 18757431, 19724872
- ERG: ExTRI2 (0 up, 3 down); PMID 33993564
- NPHS2: ExTRI2 (1 up, 1 down); PMID 37156296, 28277542
- MYD88: ExTRI2, GEREDB (0 up, 8 down); PMID 17237441, 24489087, 32665906, 32565767, 25522268, 31509504
- NR4A1: ExTRI2 (1 up, 1 down); PMID 20978184, 18945812
- SOCS2: ExTRI2; PMID 15231871
- PTGS2: ExTRI2, TRRUST, TFactS, GEREDB, NTNU Curated, DoRothEA_A (54 up, 87 down); PMID 11412039, 14555539, 16506021, 10827178, 11278336, 20656057, 20234816, 19997048 and 98 more
- SREBF2: ExTRI2, GEREDB, NTNU Curated (0 up, 5 down); PMID 19681867, 19808779, 30554802, 34341928
- BCL3: ExTRI2; PMID 25944662
- CCNB1: ExTRI2; PMID 25302079
- PGF: ExTRI2 (1 up, 1 down); PMID 28677792, 36359910
- HUWE1: ExTRI2 (1 up, 1 down); PMID 33496741
- BACE1: ExTRI2, NTNU Curated (0 up, 23 down); PMID 16407166, 16904810, 31379559, 27840193, 29143445, 16988505, 35491023, 26582466 and 12 more
- IL17A: ExTRI2 (1 up, 9 down); PMID 23071818, 19494286, 19641141, 30710547, 23469071, 33754076, 32405439, 23982996 and 2 more
- CTNND1: ExTRI2; PMID 19016747
- ACTA2: ExTRI2, GOA (2 up, 3 down); PMID 28467929, 34153405, 32791419, 21641391, 22502865
- PGK1: ExTRI2, NTNU Curated (0 up, 3 down); PMID 21780947, 23130662
- WDR35: ExTRI2; PMID 24466034
- CLDN5 (claudin 5): ExTRI2 (1 up, 1 down); PMID 22345580, 31989391, 22855549
- LGR5: ExTRI2; PMID 32052574
- TUBB3: ExTRI2 (1 up, 1 down); PMID 37970556, 23185633
- KRT14: ExTRI2 (0 up, 2 down); PMID 32594829, 15111325
- MTTP: ExTRI2, GEREDB; PMID 16226723
- NR0B1: ExTRI2; PMID 22843091, 34466155
- FOXO4: ExTRI2; PMID 24584198
- NLRP3: ExTRI2 (2 up, 5 down); PMID 34469206, 26238426, 31616405, 37111279, 31015796, 37020714, 33645492
- MAP1LC3A: ExTRI2 (2 up, 3 down); PMID 19834493, 31140420, 29740932, 21700710, 29378193
- TSLP: ExTRI2; PMID 28928735, 25187315
- ICAM1: ExTRI2, TRRUST, GEREDB (13 up, 39 down); PMID 17425601, 17610002, 19524923, 10512746, 19345798, 18206249, 10645917, 17183189 and 25 more
- MARK4 (microtubule affinity regulating kinase 4): ExTRI2; PMID 26888669
- IL21: ExTRI2 (0 up, 3 down); PMID 33089034, 19494286, 24921943
- SIX2: ExTRI2 (0 up, 3 down); PMID 31090452
- OLR1: ExTRI2, NTNU Curated (5 up, 7 down); PMID 11795293, 32003295, 16007265, 20599751, 25388834, 15271788, 12958047, 19736547
- C1QTNF6: ExTRI2; PMID 27125977, 18783346
- PDGFRB: ExTRI2, GEREDB (2 up, 1 down); PMID 18332871, 28649987, 19801450
- PTGER2 (prostaglandin E receptor 2): ExTRI2, TFactS, GEREDB (0 up, 3 down); PMID 14751245
- MTOR: ExTRI2 (2 up, 4 down); PMID 23766271, 25573665, 35679828, 32612951, 27631411, 37918553, 32945426, 29642873
- CX3CL1: ExTRI2; PMID 16989870, 21525510, 22815945
- IRF6: ExTRI2; PMID 28526834
- COL3A1: ExTRI2, GEREDB (0 up, 2 down); PMID 18278065, 27823969
- FLT1: ExTRI2, GEREDB, NTNU Curated (2 up, 4 down); PMID 17320065, 12921977, 34024123
- AGTR1: ExTRI2, GEREDB, NTNU Curated (0 up, 30 down); PMID 20890053, 22282354, 11409645, 11416035, 16938288, 14567501, 11023940, 26476634 and 6 more
- SKP2: ExTRI2 (0 up, 4 down); PMID 20734220, 27373852, 20389175
- CEBPB: ExTRI2 (3 up, 4 down); PMID 36328183, 22563975, 17785586, 34193599, 31238218, 17433253
- HDAC9: ExTRI2; PMID 25793404
- MYOD1: ExTRI2, GEREDB (0 up, 5 down); PMID 11477074, 16838108, 29127356
- COL6A3: ExTRI2 (0 up, 2 down); PMID 24719315, 12023027
- TRPV4: ExTRI2 (0 up, 3 down); PMID 27706112
- SLC4A1: NTNU Curated; PMID 19850645
- IL5: ExTRI2, GEREDB (1 up, 3 down); PMID 11093153, 19307774, 33106586
- MAT2A: ExTRI2, NTNU Curated (0 up, 7 down); PMID 22271545, 33841663
- JUND: ExTRI2; PMID 14702344
- ENAH: ExTRI2 (0 up, 3 down); PMID 26956036
- HOXD4: ExTRI2; PMID 33197517
- CXCL16: ExTRI2; PMID 17258089
- CD163: ExTRI2 (2 up, 2 down); PMID 35389112, 21876071, 30123388, 25742174, 25972766, 24548290
- NUS1: ExTRI2 (3 up, 1 down); PMID 35111067
- RNF213 (ring finger protein 213): ExTRI2; PMID 33333224
- MUC16: ExTRI2; PMID 27292441
- S100A8 (S100 calcium binding protein A8): ExTRI2; PMID 21233451
- VCAM1: ExTRI2, NTNU Curated (13 up, 25 down); PMID 11007963, 18755353, 19059482, 22366735, 21088248, 21860594, 20634487, 20946932 and 17 more
- TNFSF10: ExTRI2, CytReg (3 up, 2 down); PMID 21846721
- COL1A1 (collagen type I alpha 1 chain): ExTRI2 (0 up, 3 down); PMID 16216869, 27823969
- GHRL: ExTRI2 (1 up, 3 down); PMID 29655655, 25788674, 35000574
- CASP1: ExTRI2 (1 up, 2 down); PMID 31015796, 37111279, 32506648
- TXNIP: ExTRI2, TRRUST, GEREDB, NTNU Curated (4 up, 10 down); PMID 19808645, 33846376, 24645981, 17579352, 37271074, 16269462, 23211392, 31226166 and 1 more
- HPRT1: ExTRI2; PMID 34017390
- HPSE: ExTRI2, NTNU Curated (0 up, 6 down); PMID 22472882, 36889064, 32608014, 36364935
- POU5F1: ExTRI2, NTNU Curated (3 up, 1 down); PMID 23998797, 32565767, 26074876
- NCF1: ExTRI2; PMID 12193733
- MMP13: ExTRI2, GEREDB, NTNU Curated (1 up, 14 down); PMID 19046432, 11263774, 19296842, 22472882, 20863825, 28869834, 34094856, 25471680 and 4 more
- CD209: ExTRI2 (0 up, 2 down); PMID 27792919, 18756989
- CASP12: ExTRI2; PMID 36213491
- AQP2: ExTRI2 (1 up, 1 down); PMID 31153818
- CGB5: ExTRI2 (1 up, 1 down); PMID 17628005, 21704384, 27879033
- ESRRB: ExTRI2; PMID 32094002
- CXCL9: ExTRI2 (3 up, 4 down); PMID 10843708, 31612195, 19276231, 20810571, 31304517, 25001926, 18596134, 20299237 and 2 more
- IKBKB: ExTRI2; PMID 25036911, 17594812
- EGF: ExTRI2 (0 up, 2 down); PMID 30420298, 28885690
- PTK2B: ExTRI2 (1 up, 1 down); PMID 27252847, 29723294
- MIR30B: ExTRI2 (0 up, 2 down); PMID 36481187
- CDH5: ExTRI2; PMID 30606762
- HDC: ExTRI2; PMID 18547288
- CDK4: GOA
- TH (tyrosine hydroxylase): ExTRI2 (1 up, 1 down); PMID 22842585, 22160138
- SLC1A3: ExTRI2, NTNU Curated; PMID 17213861, 17119541
- RELA: ExTRI2 (4 up, 3 down); PMID 33496741, 35962797, 35046793, 34504431, 32565767, 27292441, 37704580, 17650800 and 1 more
- SYT1: ExTRI2 (0 up, 2 down); PMID 35636075, 35672933
- ACSL4: ExTRI2; PMID 37620972
- ACKR3: ExTRI2 (0 up, 4 down); PMID 26507929
- TYR: ExTRI2, GEREDB (2 up, 1 down); PMID 18444964, 18492162
- SDC4 (syndecan 4): ExTRI2; PMID 23375622
- CCR2: ExTRI2, GEREDB (1 up, 12 down); PMID 16908772, 10995790, 27054331, 15781755, 15896316, 15947238, 12411463, 17095756 and 3 more
- EDN1 (endothelin 1): ExTRI2 (2 up, 16 down); PMID 26098770, 18794727, 35282351, 27293383, 24244514, 27612006, 33496741, 28705795 and 8 more
- CRP: ExTRI2 (2 up, 2 down); PMID 16740417, 24494816, 17004092, 24378001
- SFTPB: ExTRI2, NTNU Curated (1 up, 2 down); PMID 12829715, 37202362
- BCL2L1: ExTRI2, TRRUST (3 up, 4 down); PMID 14960510, 24858696, 19229877, 17457378, 12517954, 20127524
- GH1: ExTRI2, NTNU Curated (0 up, 2 down); PMID 15191358, 19075649, 17706792, 12727930, 17671378
- FOXM1 (forkhead box M1): ExTRI2; PMID 20372080
- NOX5: ExTRI2; PMID 25602514
- SNAI1: ExTRI2 (2 up, 3 down); PMID 20234816, 24027433, 30842627, 28207769, 24976296, 23760445
- MCL1: ExTRI2 (2 up, 1 down); PMID 29928066, 29856104
- AOC3: ExTRI2; PMID 12604697
- ESR1: ExTRI2, TFactS (1 up, 4 down); PMID 24114184, 25592200, 23843889, 12615709, 17341619
- JUN: ExTRI2 (2 up, 2 down); PMID 11278336, 19698295, 35126175, 20519122
- AR: ExTRI2, GEREDB (2 up, 5 down); PMID 18335975, 23219716, 20932825, 17409431
- CHP1: ExTRI2; PMID 19562688
- KHDRBS1: ExTRI2; PMID 31140420
- SRA1: ExTRI2; PMID 23840542
- CCR1: ExTRI2 (0 up, 2 down); PMID 11093153, 21068720
- PLA2G4A: ExTRI2 (0 up, 2 down); PMID 20670373, 18155510, 18931027
- ACSM3: ExTRI2; PMID 28390038
- XIAP: ExTRI2 (0 up, 2 down); PMID 23843889, 19787196, 20878528
- NFKB1: ExTRI2; PMID 31509504
- NFYA: ExTRI2 (0 up, 2 down); PMID 27837431
- F11R: ExTRI2; PMID 19748485
- ALDH3A1: ExTRI2 (0 up, 7 down); PMID 21251908, 16716894, 12604186, 22843091
- CCR7: ExTRI2, GEREDB (1 up, 3 down); PMID 17330136, 12133943, 20617179
- CLDN2: ExTRI2, TRRUST; PMID 16688762
- PTGER3: ExTRI2 (1 up, 1 down); PMID 25333975
- ALPL: ExTRI2 (3 up, 2 down); PMID 20832511, 21555997, 34462564
- MCM6: ExTRI2; PMID 12677008
- CDK9: ExTRI2; PMID 33089034
- PGRMC1: ExTRI2 (0 up, 2 down); PMID 37965940
- FABP2: ExTRI2, NTNU Curated (1 up, 1 down); PMID 18634911, 25946041, 31546785, 17512303, 36638159
- ACADM (acyl-CoA dehydrogenase medium chain): ExTRI2 (1 up, 1 down); PMID 32565767, 28647730, 16204368, 17299084
- PHACTR1: ExTRI2; PMID 37199156
- INPPL1 (inositol polyphosphate phosphatase like 1): ExTRI2 (0 up, 2 down); PMID 16155101
- MYCN (MYCN proto-oncogene, bHLH transcription factor): ExTRI2 (2 up, 2 down); PMID 37970556, 11358817
- ID2: ExTRI2 (0 up, 2 down); PMID 12613669, 22701468
- CXCL10: ExTRI2 (4 up, 13 down); PMID 10843708, 26024894, 31263138, 21565188, 27062444, 25001926, 31059842, 25172242 and 10 more
- RUNX2: ExTRI2, GEREDB, NTNU Curated (3 up, 10 down); PMID 12878983, 12704187, 18715135, 20589837, 22713176, 10412038, 24948012, 27168816 and 4 more
- ALOX15B: ExTRI2 (0 up, 2 down); PMID 16682954, 15799828
- KLF5 (KLF transcription factor 5): ExTRI2; PMID 25874449, 19551868
- IGF1R: ExTRI2 (0 up, 2 down); PMID 20843793, 15805544
- DNMT3A: ExTRI2; PMID 21057085
- IGF1: ExTRI2, GEREDB (5 up, 7 down); PMID 20064783, 18394717, 20685873, 28257428, 28348577, 33626346, 15231871, 29740932 and 1 more
- FOXC1: ExTRI2; PMID 31512996
- AGTRAP: ExTRI2 (1 up, 2 down); PMID 23374104, 28461606
- CAPN2: ExTRI2; PMID 33289586
- PTPN11: ExTRI2, GEREDB (2 up, 1 down); PMID 15308580
- PTGES: ExTRI2, GEREDB, NTNU Curated (3 up, 16 down); PMID 15023995, 15868626, 17186945, 2833531, 16223437, 23943621, 16766159, 30690257 and 3 more
- CIITA: ExTRI2, TRRUST, GEREDB, NTNU Curated (7 up, 2 down); PMID 19358337, 11861426, 17611194
- PDK1: ExTRI2 (1 up, 1 down); PMID 27432037, 19229877
- TERT: ExTRI2, NTNU Curated (0 up, 10 down); PMID 16556873, 19912441, 26956036, 35689861, 36938425, 23875162
- SNCG (synuclein gamma): ExTRI2 (1 up, 1 down); PMID 25756178, 18424589
- IL2: ExTRI2, CytReg, GEREDB, NTNU Curated (2 up, 20 down); PMID 16611855, 11726648, 15187132, 19712756, 19217272, 10671476, 21511917, 22700433 and 3 more
- PTPRJ: ExTRI2 (1 up, 1 down); PMID 25098256
- MEF2D: ExTRI2 (0 up, 4 down); PMID 27109478
- SMAD2: ExTRI2; PMID 27293383
- CFD: ExTRI2, GEREDB (0 up, 2 down); PMID 8923470, 18177513
- PCNA: ExTRI2, GEREDB, NTNU Curated (2 up, 5 down); PMID 17389773, 19673929, 14764597, 26098770, 22502865, 21181377, 22972172
- PRKCZ: ExTRI2, NTNU Curated; PMID 21780947
- CSF1 (colony stimulating factor 1): ExTRI2, TRRUST, CytReg, GEREDB (1 up, 5 down); PMID 18566389
- PRDX1: ExTRI2; PMID 31371410
